Pathway figure: Targeting thromboinflammation in COVID-19 – A narrative review of the potential of C1 inhibitor to prevent disease progression
Paper: Targeting thromboinflammation in COVID-19 – A narrative review of the potential of C1 inhibitor to prevent disease progression. Pascal Urwyler, et al. Mol Immunol. 2022 Aug 22 ;150:99-113. PMC9393183, F2
Candidate Homo sapiens genes, from OCR of the figure and alias matching: MASP1, C2, C1S, C3, C5

Caption: Simplified illustration of key players of the complement system in COVID-19. Activation of the complement system is initiated by three distinct activation pathways via direct binding to pathogens/dying cells (lectin pathway), binding to immune complexes (classical pathway) and after toll-like receptor (TLR) activation, contact with various proteins, lipids and carbohydrate structures or spontaneous hydrolysis (alternative pathway). After binding, proteases of the classical and lectin pathway generate a common C3 convertase (C4b2a). The alternative pathway also acts as amplification pathway. Consequently, the C5 convertase cleaves C5 to bioactive fragments C5a and C5b. The latter forms the membrane-attack-complex (MAC), while C5a is involved in the recruitment of neutrophils and binding to its membrane bound receptors (C5aR). Abbreviations: C1-INH: C1 inhibitor; C3aR, complement component C3a receptor; C5aR1/2, complement component C5a receptor 1 and 2; MASP, mannose-binding lectin associated serine protease.
